Organism: Shigella dysenteriae serotype 1 (strain Sd197)

Regulator: Arginine repressor, gene argR (SDY_3413), UniProt Q32BA2
  Location: Cytoplasm
  Function: Regulates arginine biosynthesis genes.

Sub-pathway: L-ornithine from N(2)-acetyl-L-ornithine (linear)
Step 1 of 1: Acetylornithine deacetylase, gene argE (SDY_3792), UniProt Q32AB8, EC 3.5.1.16
  N(2)-acetyl-L-ornithine + H2O = L-ornithine + acetate [RHEA:15941]
  Cofactors: Zn(2+), Co(2+), glutathione
  Location: Cytoplasm
  Function: Catalyzes the hydrolysis of the amide bond of N(2)-acetylated L-amino acids. Cleaves the acetyl group from N-acetyl-L-ornithine to form L-ornithine, an intermediate in L-arginine biosynthesis pathway, and a branchpoint in the synthesis of polyamines.
  Evidence for the pathway: by sequence model

Sub-pathway: L-arginine from L-ornithine and carbamoyl phosphate
Step 1 of 3: Ornithine carbamoyltransferase, gene argI (SDY_4276), UniProt Q328S8, EC 2.1.3.3
  carbamoyl phosphate + L-ornithine = L-citrulline + phosphate + H(+) [RHEA:19513]
  Location: Cytoplasm
  Evidence for the pathway: by sequence model
Step 2 of 3: Argininosuccinate synthase, gene argG (SDY_3351), UniProt Q32BG2, EC 6.3.4.5
  L-citrulline + L-aspartate + ATP = 2-(N(omega)-L-arginino)succinate + AMP + diphosphate + H(+) [RHEA:10932]
  Location: Cytoplasm
  Evidence for the pathway: by sequence model
Step 3 of 3: Argininosuccinate lyase, gene argH (SDY_3795), UniProt Q32AB5, EC 4.3.2.1
  2-(N(omega)-L-arginino)succinate = fumarate + L-arginine [RHEA:24020]
  Location: Cytoplasm
  Evidence for the pathway: by sequence model

Sub-pathway: N(2)-acetyl-L-ornithine from L-glutamate
Step 2 of 4: Acetylglutamate kinase, gene argB (SDY_3794), UniProt Q32AB6, EC 2.7.2.8
  N-acetyl-L-glutamate + ATP = N-acetyl-L-glutamyl 5-phosphate + ADP [RHEA:14629]
  Location: Cytoplasm
  Function: Catalyzes the ATP-dependent phosphorylation of N-acetyl-L-glutamate.
  Evidence for the pathway: by sequence model

Pathway: L-arginine biosynthesis (amino-acid biosynthesis) in Shigella dysenteriae serotype 1 (strain Sd197).
